Role of RPSA in antiviral proinflammatory cytokine production (Human)
GO-CAM causal activity model. Organism: Homo sapiens.

Steps, upstream to downstream:
1. DNA binding, enabled by RPSA [PMID 38114488]
   occurs in: nucleus (part of macrophage) [PMID 38114488]
   part of: antiviral innate immune response [PMID 38114488]
   directly positively regulates (+) step 2 (SMARCA5 ATP-dependent chromatin remodeler activity) [PMID 38114488]
2. ATP-dependent chromatin remodeler activity, enabled by SMARCA5 [PMID 23911928]
   occurs in: nucleus (part of macrophage) [PMID 12972596]
   part of: chromatin remodeling (part of antiviral innate immune response) [PMID 38114488]
   indirectly positively regulates (+) step 3 (RELA DNA-binding transcription activator activity, RNA polymerase II-specific) [GO_REF:0000043]
3. DNA-binding transcription activator activity, RNA polymerase II-specific, enabled by RELA [PMID 1406630]
   input: IL1B [PMID 38114488]; IL12B [PMID 38114488]; IL6 [PMID 38114488]
   occurs in: chromatin (part of macrophage) [PMID 38114488]
   part of: antiviral innate immune response [PMID 38114488]

Gene products: IL12B, IL1B, IL6, RELA, RPSA, SMARCA5